Relations of Homo sapiens TDRKH-AS1 in Comparative Toxicogenomics Database, through Pathway Commons

TDRKH-AS1 is affected by acrylamide [PMID 32763439]; benzo[e]pyrene [PMID 30157460]; methapyrilene [PMID 30157460]; perfluorooctanoic acid [PMID 36326898].